Possible activation mechanism of NLRP3 inflammasome
The role of the interplay between macrophage glycolytic reprogramming and NLRP3 inflammasome activation in acute lung injury/acute respiratory distress syndrome. Lan Luo, et al. Clin Transl Med. 2024 Dec;14(12). PMC11612265, F1

Schematic representation of the possible activation mechanism of NLRP3 inflammasome. The activation of the NLRP3 inflammasome is a two‐step process involving priming and activation. NLRP3 must be primed before activation. Activation of the NLRP3 inflammasome primarily occurs through three mechanisms: classical activation, nonclassical activation, and alternative activation. In the priming phase, deleterious stimuli activate PRRs, such as TLRs, TNFR and IL‐1R, which subsequently triggers NF‐κB signalling, leading to the transcriptional upregulation and increased expression of NLRP3, pro‐caspase‐1, pro‐IL‐1β, and pro‐IL‐18. The classical activation of the NLRP3 inflammasome involves PAMPs, such as toxins and viral RNA, as well as DAMPs, including extracellular ATP, and various particles and crystals. This activation process involves several signalling events, including K+ efflux, Ca2+ influx, Cl− efflux, lysosomal disruption, production of mtROS, and release of oxidised mtDNA. The nonclassical activation pathway involves phagocytosed bacteria releasing LPS into the cytoplasm, which activates human Caspase‐4/5 or mouse Caspase‐11. Caspase‐11 then cleaves GSDMD, inducing pyroptosis and indirectly activating the NLRP3 inflammasome. This, in turn, leads to the activation of Caspase‐1 and the release of IL‐1β and IL‐18. The alternative activation pathway is induced by TLR4 receptor activation, such as LPS. This pathway activates the TLR4‐TRIF‐RIPK1‐FADD‐Caspase‐8 signalling cascade, which subsequently leads to the activation of the NLRP3 inflammasome. PRRs, pattern recognition receptors; DAMPs, damage‐associated molecular patterns; IL‐1R: interleukin 1 receptor; TNFR: tumour necrosis factor receptor; IL‐18, interleukin‐18; IL‐1β, interleukin‐1β; NLRP3, Nod‐like receptor protein 3; ASC, apoptosis associated with speck‐like proteins; caspase‐1, cysteinyl aspartate specific proteinase‐1; NEK7, NIMA‐related kinase 7; mtDNA, mitochondrial DNA; ROS, reactive oxygen species; GSDMD, gasdermin D; N‐GSDMD, N‐terminal pore‐forming fragment GSDMD; Caspase‐4, cysteinyl aspartate specific proteinase‐4; Caspase‐5, cysteinyl aspartate specific proteinase‐5; Caspase‐11, cysteinyl aspartate specific proteinase‐11; LPS, Lipopolysaccharide; TRIF: TIR domain‐containing adaptor‐inducing interferon‐β; RIPK1: receptor‐interacting protein kinase 1; FADD: Fas‐associated with death domain protein

Possible Homo sapiens genes, matched automatically to the figure's text: MAVS, NLRP3, GSDMD, TLR4, FADD
